MNXR168484: reaction in the MetaNetX namespace

Reaction: 1-(9Z-octadecenoyl)-sn-glycero-3-phosphoethanolamine (MNXM32955) + 1,2-di-(9Z)-octadecenoyl-3-hexadecanoyl-sn-glycerol (MNXM728552) = 1-(9Z-octadecenoyl)-2-hexadecanoyl-sn-glycero-3-phosphoethanolamine (MNXM71683) + 1,2-di-(9Z-octadecenoyl)-sn-glycerol (MNXM741599)
Mass and charge balanced.
Compounds:
- 1-(9Z-octadecenoyl)-sn-glycero-3-phosphoethanolamine (MNXM32955; chebi:74971), C23H46NO7P, charge 0, SMILES CCCCCCCC/C=C\CCCCCCCC(=O)OC[C@@H](O)COP(=O)([O-])OCC[NH3+]
- 1,2-di-(9Z)-octadecenoyl-3-hexadecanoyl-sn-glycerol (MNXM728552; chebi:75583), C55H102O6, charge 0, SMILES CCCCCCCC/C=C\CCCCCCCC(=O)OC[C@H](COC(=O)CCCCCCCCCCCCCCC)OC(=O)CCCCCCC/C=C\CCCCCCCC
- 1-(9Z-octadecenoyl)-2-hexadecanoyl-sn-glycero-3-phosphoethanolamine (MNXM71683; chebi:78813), C39H76NO8P, charge 0, SMILES CCCCCCCC/C=C\CCCCCCCC(=O)OC[C@H](COP(=O)([O-])OCC[NH3+])OC(=O)CCCCCCCCCCCCCCC
- 1,2-di-(9Z-octadecenoyl)-sn-glycerol (MNXM741599; chebi:52333), C39H72O5, charge 0, SMILES CCCCCCCC/C=C\CCCCCCCC(=O)OC[C@H](CO)OC(=O)CCCCCCC/C=C\CCCCCCCC

The same reaction in each source database:
- Rhea 44248: 1-(9Z-octadecenoyl)-2-hexadecanoyl-sn-glycero-3-phosphoethanolamine + 1,2-di-(9Z-octadecenoyl)-sn-glycerol = 1,2-di-(9Z)-octadecenoyl-3-hexadecanoyl-sn-glycerol + 1-(9Z-octadecenoyl)-sn-glycero-3-phosphoethanolamine
